prolyl-proline
Sus scrofa, Comparative Toxicogenomics Database, MeSH C448039

Effects on cell and tissue processes:
- [deoxynivalenol affects regulation of cellular metabolic process] which results in decreased abundance of prolyl-proline, in Intestinal Mucosa, Cell Line (PMID 35307453)
